MNXR153382: S-adenosyl-L-methionine:DNA (cytosine-5-)-methyltransferase

Reaction: S-adenosyl-L-homocysteine (MNXM1102167) + H(+) (MNXM1) + 5-Methylcytosine in DNA (MNXM729219) = S-adenosyl-L-methionine (MNXM1363767) + DNA cytosine (MNXM726892)
Mass and charge balanced.
Compounds:
- S-adenosyl-L-homocysteine (MNXM1102167; chebi:57856), C14H20N6O5S, charge 0, SMILES NC1=NC=NC2=C1N=CN2[C@@H]1O[C@H](CSCC[C@H]([NH3+])C(=O)[O-])[C@@H](O)[C@H]1O
- H(+) (MNXM1; mnx:PROTON), H, charge 1, SMILES [H+]
- 5-Methylcytosine in DNA (MNXM729219; keggC:C02967), C20H32N3O17P3*2, charge 0, SMILES [*][C@H]1C[C@H](OP(=O)(O)OC[C@H]2O[C@@H](N3C=C(C)C(N)=NC3=O)C[C@@H]2OP(=O)(O)OC[C@H]2O[C@@H]([*])C[C@@H]2O)[C@@H](COP(=O)(O)O)O1
- S-adenosyl-L-methionine (MNXM1363767; chebi:59789), C15H23N6O5S, charge 1, SMILES C[S+](CC[C@H]([NH3+])C(=O)[O-])C[C@H]1O[C@@H](N2C=NC3=C2N=CN=C3N)[C@H](O)[C@@H]1O
- DNA cytosine (MNXM726892; keggC:C00856), C19H30N3O17P3*2, charge 0, SMILES [*][C@H]1C[C@H](OP(=O)(O)OC[C@H]2O[C@@H](N3C=CC(N)=NC3=O)C[C@@H]2OP(=O)(O)OC[C@H]2O[C@@H]([*])C[C@@H]2O)[C@@H](COP(=O)(O)O)O1
EC numbers: 2.1.1.37 (DNA (cytosine-5-)-methyltransferase)

The same reaction in each source database:
- KEGG R04858 (S-adenosyl-L-methionine:DNA (cytosine-5-)-methyltransferase): S-Adenosyl-L-methionine + DNA cytosine <=> S-Adenosyl-L-homocysteine + 5-Methylcytosine in DNA
